Pathway figure: The architecture of KCa3.1 relative to the plasma membrane and the position of the 17 amino acid Bacillus licheniformis Beta-lactamase (BLAP) epitope tag between the third and fourth transmembrane domains
Paper: Immunofluorescence-based assay to identify modulators of the number of plasma membrane KCa3.1 channels. Corina M Balut, et al. Future Med Chem. ;2(5):707-713. PMC2892982, F1

Caption: (A) The architecture of KCa3.1 relative to the plasma membrane and the position of the 17 amino acid Bacillus licheniformis β-lactamase (BLAP) epitope tag between the third and fourth transmembrane domains. KCa3.1 is a six transmembrane domain K+ channel in which the N- and C-termini are cytoplasmic. The lysine within the BLAP sequence is specifically labeled with biotin via the co-expressed BirA-KDEL in the endoplasmic reticulum. Plasma membrane-expressed channels are then specifically labeled with streptavidin–Alexa555 such that only plasma membrane localized channels are tagged with fluorophore. (B) The labeling of KCa3.1 and the plasma membrane with unique fluorophores. Following labeling of plasma membrane channels with streptavidin–Alexa555 (red) and the plasma membrane itself with WGA–Alexa488 (green) we can discriminate between plasma membrane-localized KCa3.1 and channels in either endosomes or lysosomes, as illustrated. Channels within the biosynthetic pathway are biotinylated, but not fluorescently tagged (shown in blue), and therefore not recognized in this assay. High-resolution images of individual cells are shown to further illustrate this protocol. As shown at time 0, KCa3.1 is localized exclusively to the plasma membrane. This colocalization is shown as yellow. By contrast, after 90 min at 37°C, KCa3.1 has been endocytosed (red endosomes). By examining the loss of colocalization we can determine the amount of endocytosis and whether this is affected by small molecules. Cellular images were captured with an Olympus IX-81 epifluorescence microscope equipped with a 60× oil objective. Multiple z-planes were captured, the images deconvolved and shown as a projection image.
